MNXR105703: Y+LAT2 Utilized transport

Reaction: Na(+) [side 1] + L-isoleucine [side 2] + L-phenylalanine [side 1] = Na(+) [side 2] + L-isoleucine [side 1] + L-phenylalanine [side 2]
Mass and charge balanced. Transport between compartments.
Compounds:
- Na(+) (MNXM27; chebi:29101), Na, charge 1, SMILES [Na+]
- L-isoleucine (MNXM728337; chebi:58045), C6H13NO2, charge 0, SMILES CC[C@H](C)[C@H]([NH3+])C(=O)[O-]
- L-phenylalanine (MNXM741664; chebi:58095), C9H11NO2, charge 0, SMILES [NH3+][C@@H](CC1=CC=CC=C1)C(=O)[O-]

The same reaction in each source database:
- BiGG r1776 (Y+LAT2 Utilized transport): Sodium [cytosol] + L-Phenylalanine [cytosol] + L-Isoleucine [extracellular] = L-Isoleucine [cytosol] + Sodium [extracellular] + L-Phenylalanine [extracellular]
- VMH r1776: Sodium [extracellular] + L-isoleucine [cytosol] + L-phenylalanine [extracellular] => Sodium [cytosol] + L-isoleucine [extracellular] + L-phenylalanine [cytosol]
